CNOT6L: pathway-derived functional interactions
Reactome functional interaction network. Organism: Homo sapiens.

CNOT6L acts on [catalysis, same complex, shared input] EIF4A1, EIF4A2, EIF4A3, EIF4B, EIF4E, EIF4G1, PABPC1, PAIP1.
CNOT6L is functionally linked, without direction, to [same complex, shared input] BTG2, BTG4, PABPN1L, ZFP36L2.
CNOT6L is functionally linked, without direction, to [same complex] CNOT1, CNOT10, CNOT11, CNOT2, CNOT3, CNOT4, CNOT7, CNOT8, CNOT9, TNKS1BP1.